Relations of Homo sapiens PUS3 in Comparative Toxicogenomics Database, through Pathway Commons
Pathway Commons computed the links between genes from records about chemicals. Many just mean that two genes share a chemical or a treatment in the cited papers.

PUS3 is affected by (S)-colchicine [PMID 24211769]; CGP 52608 [PMID 28238834]; Delta(9)-tetrahydrocannabinol [PMID 29691375]; Enterolactone [PMID 19167446]; acrolein [PMID 32699268]; acrylamide [PMID 32763439]; adenine [PMID 24211769]; alpha-pinene [PMID 32699268]; atrazine [PMID 22378314, 31315571]; cisplatin [PMID 19561079, 24211769]; copper(II) sulfate [PMID 19549813]; coumestrol [PMID 19167446]; cyclosporin A [PMID 25562108]; ethyl methanesulfonate [PMID 24211769]; etoposide [PMID 24211769]; gallic acid [PMID 34408198]; hydrogen peroxide [PMID 20044591]; hydroxyurea [PMID 24211769]; methyl methanesulfonate [PMID 24211769]; mitomycin C [PMID 24211769]; ozone [PMID 32699268]; sodium arsenite [PMID 21925251]; temozolomide [PMID 31758290]; valproic acid [PMID 25979313, 29154799]; volatile organic compound [PMID 32699268].
PUS3 is in a complex with RORA.